# Butropium bromide (JP18/INN)
KEGG drug D01491
Also called: Coliopan (TN)

Properties
* Formula: C28H38NO4. Br
* Exact mass: 531.1984
* Mol weight: 532.5096

Efficacy
* Antispasmodic, Muscarinic acetylcholine receptor antagonist

Pathways of the targets
* Calcium signaling pathway (hsa04020)
* Neuroactive ligand-receptor interaction (hsa04080)
* Cholinergic synapse (hsa04725)
* Salivary secretion (hsa04970)
* Gastric acid secretion (hsa04971)
* Pancreatic secretion (hsa04972)

Interactions
* Drug interaction

Class
* Neuropsychiatric agent
* DG01491  Muscarinic cholinergic receptor antagonist
* Gastrointestinal agent
* DG01975  Agents for peptic ulcer

Classification
* Therapeutic category of drugs in Japan > 1  Agents affecting nervous system and sensory organs > 12  Agents affecting peripheral nervous system > 124  Antispasmodics > 1242  Atropines
* Drug groups > Neuropsychiatric agent > DG01491  Muscarinic cholinergic receptor antagonist
* Drug groups > Gastrointestinal agent > DG01975  Agents for peptic ulcer
* Target-based classification of drugs > G Protein-coupled receptors > Rhodopsin family > Acetylcholine (muscarinic) > CHRM
* Drugs listed in the Japanese Pharmacopoeia > Chemicals

Comment
* Tropane derivative
* Therapeutic category: 1242

Cross-references
* CAS: 29025-14-7
* PubChem: 7848554
* ChEBI: 31327
* LigandBox: D01491
* NIKKAJI: J290.096C J394.700I
